Mitochondrial pathway: CIII subunits
Species: Mus musculus
Database: MitoCarta3.0 (Rath et al. 2021, PMID:33174596)
Parent terms: is a Complex III

Members (10):
- Cyc1 (cytochrome c-1): (inner membrane)
- Uqcrfs1 (ubiquinol-cytochrome c reductase, Rieske iron-sulfur polypeptide 1): (inner membrane)
- Uqcrq (ubiquinol-cytochrome c reductase, complex III subunit VII): (inner membrane)
- Uqcr11 (ubiquinol-cytochrome c reductase, complex III subunit XI): (inner membrane)
- Uqcrc1 (ubiquinol-cytochrome c reductase core protein 1): (inner membrane)
- Uqcrh (ubiquinol-cytochrome c reductase hinge protein): (inner membrane)
- Uqcrc2 (ubiquinol cytochrome c reductase core protein 2): (inner membrane)
- Uqcrb (ubiquinol-cytochrome c reductase binding protein): (inner membrane)
- mt-Cytb (cytochrome b, mitochondrial): (inner membrane)
- Uqcr10 (ubiquinol-cytochrome c reductase, complex III subunit X): (inner membrane)
